volatile benzenoid biosynthesis I (ester formation)

Organisms with evidence: Arabidopsis thaliana, Arabidopsis lyrata, Clarkia breweri
Source: PlantCyc 17.0

Reactions in order:
1. benzyl alcohol + acetyl-CoA => benzyl acetate + coenzyme A (EC 2.3.1.224; RXN-6762)
   enzyme: acetyl-coenzyme A:acetyl alcohol acetyltransferase [Clarkia breweri], encoded by BEAT
2. benzyl alcohol + benzoyl-CoA => benzyl benzoate + coenzyme A (EC 2.3.1.196; RXN-6724)
   enzyme: benzoyl-CoA:benzyl alcohol benzoyltransferase [Petunia x hybrida], encoded by BPBT; evidence: PMID 15286288, 17194766. Note: BPBT, an important enzyme for volatile benzenoid and benzoic acid biosynthesis, is a member of the BAHD family of acyltransferases. Sequence analyses reveal that it has the typical HxxxD domain associated with catalysis in this class of enzymes. Purified recombinant BPBT accepted a wide range of substrates in in vitro reactions. But the relative specific activity was highest for the formation of benzylbenzoate from benzoyl-CoA and benzyl alcohol (19.7 +/-3.4 nkat/mg protein). It also showed roughly 90% of this level of activity when benzyl alcohol was replaced by 2-phenylethanol in the reactions. Reducing BPBT transcript levels led to reduced production of benzylbenzoate and phenylethylbenzoate in petunia flowers confirming the in vivo relevance of this enzyme for volatile benzenoid production. As expected, based on its participation in floral volatile production, transcripts for this enzyme appear to be produced predominantly in the limb of the corolla. In addition, the transcript levels vary in a diurnal pattern that matches the level of BPBT enzyme activity and benzylbenzoate production.
   enzyme: benzoyl-coenzyme A:benzyl alcohol benzoyltransferase [Clarkia breweri], encoded by BEBT; inhibited by Ca2+, Cu2+, Zn2+, Mg2+, Co2+; evidence: PMID 12226525, 9489012, 10588064. Note: The enzyme catalyzing the formation of benzylbenzoate from benzylalcohol and benzoyl Coenzyme A (benzoyl-coenzyme A:benzyl alcohol benzoyltransferase - BEBT) has been identified in Clarkia breweri using BAHD-type (acyltransferase family) protein sequences to screen a Clarkia breweri cDNA library. The obtained cDNA coding for a monomeric enzyme was recombinant expressed in <I<E. coli and its catalytic activity determined. Although BEBT could use a broad variety of substrates, some of them with higher rates than the native substrate benzyl alcohol, the catalytic efficiency (Kcat/Km) revealed the preference of BEBT for benzyl alcohol and benzoyl-coenzyme A. Moreover, benzoylbenzoate is a major volatile in Clarkia breweri and no other volatiles of this compound type have been identified in this plant. BEBT is mainly found in the stigma, which is also the origin of the strongest emission of benzylbenzoate but is also significantly induced by wounding of leaves. It has been shown that the non-scented progenitor Clarkia concinna has the BEAT genes but does not splice out the single intron in the transcripts. When the intron is spliced out the enzyme did not prefer benzyl alcohol as the major substrate, indicating that post-transcriptional mechanisms may be involved in the regulation of BEAT activity.
   enzyme: benzoyltransferase [Actinidia chinensis], encoded by AT16. Note: A cDNA clone was isolated from A. deliciosa tissue and recombinantly expressed in yeast. The encoded gene was named AT16. The recombinant protein which is a BADH acyl transferase was characterized for substrate specificity. The transcript accumulation increased by several folds in ripe ethylene treated and untreated fruits versus unripe fruit. The protein exhibited alcohol acyl transferase activity (AAT) with a strict substrate specificity for benzoyl-coa leading to the formation of volatile esters commonly found in kiwifruit [PMID 21450321].
3. S-adenosyl-L-methionine + salicylate => methylsalicylate + S-adenosyl-L-homocysteine (EC 2.1.1.274; RXN-6723)
   enzyme: Peaxi162Scf00423g00119 [Petunia axillaris], encoded by Peaxi162Scf00423g00119
   enzyme: Peaxi162Scf03967g00005 [Petunia axillaris], encoded by Peaxi162Scf03967g00005
   enzyme: Peaxi162Scf00423g00020 [Petunia axillaris], encoded by Peaxi162Scf00423g00020
   enzyme: Peaxi162Scf00363g00003 [Petunia axillaris], encoded by Peaxi162Scf00363g00003
   enzyme: Peaxi162Scf00047g01123 [Petunia axillaris], encoded by Peaxi162Scf00047g01123
   enzyme: Peaxi162Scf00536g00911 [Petunia axillaris], encoded by Peaxi162Scf00536g00911
   enzyme: Peaxi162Scf00901g00420 [Petunia axillaris], encoded by Peaxi162Scf00901g00420
   enzyme: Peaxi162Scf01586g00008 [Petunia axillaris], encoded by Peaxi162Scf01586g00008
   enzyme: Peaxi162Scf01586g00007 [Petunia axillaris], encoded by Peaxi162Scf01586g00007
   enzyme: Peaxi162Scf00047g00116 [Petunia axillaris], encoded by Peaxi162Scf00047g00116
   enzyme: salicylate 1-O-methyltransferase [Solanum lycopersicum], encoded by SAMT1; evidence: PMID 20070566, 20059742. Note: Searching the TIGR tomato EST database with the sequence information of the benzoate methyltransferase from Petunia a cDNA presumably encoding a salicylate O-methyltransferase has been identified for Solanum lycopersicum. The gene was designated SAMT1, cloned and expressed in E. coli and subjected to biochemical assays to determine catalytic properties of the enzyme. It could be demonstrated that the SAMT1 encoded protein was very specific for salicylate forming methylsalicylate, hence acting as a salicylate 1-O-methyltransferase. This molecular function could be corroborated in in vivo experiments with transgenic plants, bearing either the overexpressed or eliminated gene. Sense lines produced significantly more methylsalicylate than control plants whereas antisense lines were reduced up to 70%, indicating that other methyltransferases may also be involved in the biosynthesis of methylsalicylate. In addition, overexpression of SAMT1 in pathogen infected transgenic plants accumulated higher amounts of both salicylate and methylsalicylate indicating a disruption of the flux in the salicylate biosynthetic pathway. Moreover, silencing of SAMT1 resulted in a higher infection rate by spider mites (Tetranychus urticae) in tomato because this plant pest became virtually undetectable for their predators. The turning-off of SAMT1 also reduced the susceptibility of the tomato plants towards the root fungus Fusarium oxysporum indicating that SAMT1 and its encoded enzyme are able to interfere with direct and indirect plant defense reactions.
   enzyme: S-adenosyl-L-methionine:benzoic acid-salicylic acid carboxymethyltransferase [Arabidopsis thaliana], gene not recorded; activated by (-)-methyl jasmonate, alamethicin; evidence: PMID 14617060. Note: The expression of the Arabidopsis thaliana gene At3g11480 was induced by both biotic and abiotic treatment and thought to be involved in plant defense mechanism by emitting volatile benzenoid esters. The cDNA clone of the gene was functionally expressed in Escherichia coli and its functions as SAM:benzoic acid-salicylic acid carboxymethyltransferase (AtBSMT1) demonstrated. The enzyme belongs to the SABATH family and its expression correlates perfectly with methylsalicylate emission when stress is applied to the plant. The enzyme is a homodimer of about 91 kDa. The pH optimum lies between 7 and 8. BSMT1 is highly expressed in flowers but is also found at lower levels in leaves and stems. The catalytic efficiency of AtBSMT1 with salicylic acid was about 50% higher than with benzoic acid. The strong expression of AtBSMT1 after wounding, alamethicin and methyl jasmonate treatment and Plutella xylostella herbivory supports the possible role of this enzyme in direct plant defense.
   enzyme: S-adenosyl-L-methionine:benzoic acid-salicylic acid carboxymethyltransferase [Arabidopsis lyrata], gene not recorded
   enzyme: Peaxi162Scf00245g00010 [Petunia axillaris], encoded by Peaxi162Scf00245g00010
   enzyme: Peaxi162Scf00047g01129 [Petunia axillaris], encoded by Peaxi162Scf00047g01129
4. S-adenosyl-L-methionine + benzoate => methyl benzoate + S-adenosyl-L-homocysteine (EC 2.1.1.273; RXN-6722)
   enzyme: Peaxi162Scf00423g00119 [Petunia axillaris], encoded by Peaxi162Scf00423g00119
   enzyme: Peaxi162Scf03967g00005 [Petunia axillaris], encoded by Peaxi162Scf03967g00005
   enzyme: Peaxi162Scf00423g00020 [Petunia axillaris], encoded by Peaxi162Scf00423g00020
   enzyme: Peaxi162Scf00047g00116 [Petunia axillaris], encoded by Peaxi162Scf00047g00116
   enzyme: S-adenosyl-L-methionine:benzoic acid-salicylic acid carboxymethyltransferase [Arabidopsis thaliana], gene not recorded; activated by alamethicin, (-)-methyl jasmonate; evidence: PMID 14617060. Note: The expression of the Arabidopsis thaliana gene At3g11480 was induced by both biotic and abiotic treatment and thought to be involved in plant defense mechanism by emitting volatile benzenoid esters. The cDNA clone of the gene was functionally expressed in Escherichia coli and its functions as SAM:benzoic acid-salicylic acid carboxymethyltransferase (AtBSMT1) demonstrated. The enzyme belongs to the SABATH family and its expression correlates perfectly with methylsalicylate emission when stress is applied to the plant. The enzyme is a homodimer of about 91 kDa. The pH optimum lies between 7 and 8. BSMT1 is highly expressed in flowers but is also found at lower levels in leaves and stems. The catalytic efficiency of AtBSMT1 with salicylic acid was about 50% higher than with benzoic acid. The strong expression of AtBSMT1 after wounding, alamethicin and methyl jasmonate treatment and Plutella xylostella herbivory supports the possible role of this enzyme in direct plant defense.
   enzyme: S-adenosyl-L-methionine:benzoic acid-salicylic acid carboxymethyltransferase [Arabidopsis lyrata], gene not recorded

Genes (17): BEAT, BPBT, BEBT, AT16, Peaxi162Scf00423g00119, Peaxi162Scf03967g00005, Peaxi162Scf00423g00020, Peaxi162Scf00363g00003, Peaxi162Scf00047g01123, Peaxi162Scf00536g00911, Peaxi162Scf00901g00420, Peaxi162Scf01586g00008, Peaxi162Scf01586g00007, Peaxi162Scf00047g00116, SAMT1, Peaxi162Scf00245g00010, Peaxi162Scf00047g01129

Identifier: PWY-4203
Pathway class: Metabolic Clusters; Volatile Benzenoid Biosynthesis
Linked pathways: salicylate -> salicylate biosynthesis III; benzoyl-CoA -> salicylate biosynthesis III; benzoate -> salicylate biosynthesis III
Expected taxonomic range: Magnoliopsida
References: PMID 19136124, 21492885, 15326281, 12732318, 9489012, 14617060, 12226525

Summary:
General information: A broad variety of volatile ester compounds have been found to constitute components of complex cocktails in numerous plants emitted to serve in both reproductive and vegetative processes. More than 1.000 low-molecular-weight organic compounds have been identified to date [PMID 15326281], most of them components of floral scents. The flower volatiles function as pollinator attractants but may also be involved in defense mechanism, such as airborne signals to attract natural predators of herbivores [PMID 12732318], to directly repel herbivores or to activate defense-related genes in neighboring plants or healthy tissue in infected plants. Methylbenzoate, methylsalicylate, benzylbenzoate and benzylacetate are found and investigated in floral scents of Clarkia breweri and Arabidopsis thaliana. Together with cinnamoic esters, terpenoids, fatty acid derivatives, C5-branched compounds, and various nitrogen and sulfur containing compounds [PMID 15326281] benzenoid esters form the core of physiologically active volatiles in plants. Certain volatiles such as methylsalicylate and methyl jasmonate (jasmonic acid biosynthesis) are also thought to be involved in cell-to-cell signaling. Special information: The acetyl CoA:acetyl alcohol acetyltransferase (BEAT) catalyzes the formation of benzylacetate in Clarkia breweri which represents 20 to 40% of the total scent output of this plant. Two other major volatiles benzylbenzoate and methylsalicylate account for 5% each of the scent [PMID 9489012]. In Arabidopsis thaliana the emission of methylsalicylate and methylbenzoate has been observed as a response to biotic and abiotic stress. The enzyme(s) catalyzing those reactions SAMT (salicylic acid methyltransferase) and BAMT (benzoic acid methyltransferase) - together with the THeobromine synthase termed as SABATH family - represent a structural related group with no significant sequence similarity to other methyltransferases. The Arabidopsis thaliana gene AtBSMT1 and its ortholog in Arabidopsis lyrata (AlBSMT1) can use both substrates (salicylic acid, benzoic acid) but express different substrate affinities [PMID 14617060]. Benzoyl-coenzyme A (CoA):benzyl alcohol benzoyl transferase (BEBT) identified from Clarkia breweri catalyzes the formation of benzylbenzoate (a major volatile) with a broader substrate specificity towards other alcohols and acetyl CoAs. Interestingly, the most similar protein to BEBT found in Arabidopsis does not accept benzoyl CoA but catalyzes the formation of cis-3-hexen-1-yl acetate, another green-leaf volatile using acetyl CoA as substrate [PMID 12226525].
